A compound

[Properties]
- Formula: C3H6O4
- Exact mass: 106.0266
- Mol weight: 106.08

[Reactions]
- this compound + NAD+ <=> Hydroxypyruvate + NADH + H+ (R01388, EC 1.1.1.26, 1.1.1.29)
- this compound + NADP+ <=> Hydroxypyruvate + NADPH + H+ (R01392, EC 1.1.1.79, 1.1.1.81)
- 3-Phospho-D-glycerate + H2O <=> this compound + Orthophosphate (R01511, EC 3.1.3.38)
- ATP + this compound <=> ADP + 3-Phospho-D-glycerate (R01514, EC 2.7.1.31)
- this compound + NAD+ <=> 2-Hydroxy-3-oxopropanoate + NADH + H+ (R01745, EC 1.1.1.60)
- this compound + NADP+ <=> 2-Hydroxy-3-oxopropanoate + NADPH + H+ (R01747, EC 1.1.1.60)
- 2-Phospho-D-glycerate + H2O <=> this compound + Orthophosphate (R01748, EC 3.1.3.20)
- this compound + NAD+ + CO2 <=> 2-Hydroxy-3-oxosuccinate + NADH + H+ (R01749, EC 1.1.1.92)
- this compound + NADP+ + CO2 <=> 2-Hydroxy-3-oxosuccinate + NADPH + H+ (R01750, EC 1.1.1.92)
- (R,R)-Tartaric acid <=> this compound + CO2 (R01751, EC 4.1.1.73)
- D-Glyceraldehyde + NAD+ + H2O <=> this compound + NADH + H+ (R01752, EC 1.2.1.3)
- D-Glyceraldehyde + H2O + Oxidized ferredoxin <=> this compound + H+ + Reduced ferredoxin (R08571, EC 1.2.7.5)
- this compound + ATP <=> 2-Phospho-D-glycerate + ADP (R08572, EC 2.7.1.165)
- 2-O-(6-Phospho-alpha-mannosyl)-D-glycerate + H2O <=> D-Mannose 6-phosphate + this compound (R09645, EC 3.2.1.-)
- ADP-glucose + this compound <=> 2-O-(alpha-D-Glucopyranosyl)-D-glycerate + ADP (R09665, EC 2.4.1.268)
- GDP-mannose + this compound <=> GDP + 2-O-(alpha-D-Mannosyl)-D-glycerate (R09666, EC 2.4.1.269)
- D-Glyceraldehyde + H2O + Acceptor <=> this compound + Reduced acceptor (R10324, EC 1.2.99.8)
- D-Glyceraldehyde + NADP+ + H2O <=> this compound + NADPH + H+ (R10615, EC 1.2.1.89)
- 2-O-(alpha-D-Glucopyranosyl)-D-glycerate + Orthophosphate <=> D-Glucose 1-phosphate + this compound (R11959, EC 2.4.1.352)
- 2-O-(alpha-D-Mannosyl)-D-glycerate + H2O <=> D-Mannose + this compound (R12095, EC 3.2.1.170)
- 2-O-(alpha-D-Glucopyranosyl)-D-glycerate + H2O <=> D-Glucose + this compound (R12250, EC 3.2.1.208)

[Pathways]
- Pentose phosphate pathway (map00030)
- Glycine, serine and threonine metabolism (map00260)
- Glycerolipid metabolism (map00561)
- Glyoxylate and dicarboxylate metabolism (map00630)
- Methane metabolism (map00680)
- Metabolic pathways (map01100)
- Biosynthesis of secondary metabolites (map01110)
- Microbial metabolism in diverse environments (map01120)
- Carbon metabolism (map01200)

[Modules]
- Non-phosphorylative Entner-Doudoroff pathway, gluconate/galactonate => this compound (M00309)
- Formaldehyde assimilation, serine pathway (M00346)
- Photorespiration (M00532)

Name of this compound: D-Glycerate
KEGG compound C00258
Also called: Glycerate; (R)-Glycerate; Glyceric acid

[Cross-references]
- CAS: 473-81-4
- PubChem: 3557
- ChEBI: 16659 32398
- KNApSAcK: C00001185
- PDB-CCD: DGY[PDBj]
- J-GLOBAL: J5.966H
